Organism: Bacillus cereus (strain G9842)

Sub-pathway: D-fructose 6-phosphate from N-acetylneuraminate
Step 5 of 5: Glucosamine-6-phosphate deaminase, gene nagB (BCG9842_B1075), UniProt B7IWG6, EC 3.5.99.6
  alpha-D-glucosamine 6-phosphate + H2O = beta-D-fructose 6-phosphate + NH4(+) [RHEA:12172]
  Function: Catalyzes the reversible isomerization-deamination of glucosamine 6-phosphate (GlcN6P) to form fructose 6-phosphate (Fru6P) and ammonium ion.
  Evidence for the pathway: by sequence model

Pathway: N-acetylneuraminate degradation (amino-sugar metabolism) in Bacillus cereus (strain G9842).
